EC 3.4.24.72: fibrolase (BRENDA) (part 1 of 3)
Reaction: Hydrolysis of -Ala14-/-Leu- in insulin B chain and -Lys413-/-Leu- in Aalpha-chain of fibrinogen
Class: Hydrolases > Acting on peptide bonds (peptidases) > Metalloendopeptidases
Synonyms: Fibrinolytic proteinase, Agkistrodon contortrix contortrix metalloproteinase, Proteinase, Agkistrodon contortrix contortrix venom metallo-, Alfimeprase, Non-hemorrhagic fibrinolytic metalloproteinase, VlF, fibrinolytic enzyme, plasmin, fibrinolytic protease, neuwiedase, brevilysin L6, FIIa, snake venom fibrinolytic enzyme, ALF, 3-203-fibrolase[3-serine], brevithrombolase, starase, UFEIII, CFR15-protease, broad bean-fibrinolytic enzyme, wulfase, AfeE

Guan, A.L.; Retzios, A.D.; Henderson, G.N.; Markland, F.S. Purification and characterization of a fibrinolytic enzyme from venom of the southern copperhead snake (Agkistrodon contortrix contortrix) (1991), Arch. Biochem. Biophys., 289, 197-207.
Organisms: Agkistrodon contortrix contortrix
Substrates and products: azocasein + H2O -> ?; Insulin B-chain + H2O -> ? (cleavage between Ala14 and Leu15); no activity against a series of chromogenic 4-nitroanilide substrates; exhibits little if any hemorrhagic activity; does not activate plasminogen; direct fibrinolytic activity
Metals and ions: Zinc (zinc metalloproteinase); Zinc (enzyme contains 1 mol of zinc per mol of protein)
Inhibitors (-): 1,10-phenanthroline; EDTA; not: DFP, soybean trypsin inhibitor, trasylol, PCMB; Tetraethylenepentamine; Zincov
Source tissue: venom
Post-translational modification: contains little or no carbohydrate
Subunits: x * 23000-24000, Agkistrodon contortrix, SDS-PAGE under reducing and nonreducing condition
Molecular weight: 22540 Da (Agkistrodon contortrix, calculation from amino acid sequence)
pH stability: 5.5 (6 h, 30-35% loss of activity); 6.5 (optimal pH for stability); 9 (6 h, 45-50% loss of activity)
Storage: 4°C or -20°C, stable for 6 months, 20-30% loss of activity after 1 year

Retzios, A.D.; Markland, F.S. A direct-acting fibrinolytic enzyme from the venom of Agkistrodon contortrix contortrix: effects on various components of the human blood coagulation and fibrinolysis systems (1988), Thromb. Res., 52, 541-552.
Organisms: Agkistrodon contortrix contortrix
Substrates and products: Fibrin Aalpha-chain + H2O -> ? (human, cleavage at Lys413-Lys414, the Bbeta-chain is cleaved more slowly and the gamma-chain is minimally affected); Fibrinogen Aalpha-chain + H2O -> ? (human); Fibrinogen Aalpha-chain + H2O -> ? (cleavage at Lys413-Leu414 (initial cleavage)); Fibrinogen Aalpha-chain + H2O -> ? (the Bbeta-chain is cleaved more slowly and the gamma-chain is minimally affected); does not activate protein C; does not activate plasminogen
Source tissue: venom

Randolph, A.; Chamberlain, S.H.; Chu, H.L.C.; Retzios, A.D.; Markland, F.S.; Masiarz, F.R. Amino acid sequence of fibrolase, a direct-acting fibrinolytic enzyme from Agkistrodon contortrix contortrix venom (1992), Protein Sci., 1, 590-600.
Organisms: Agkistrodon contortrix contortrix
Source tissue: venom
Molecular weight: amino acid sequence

Loayza, S.L.; Trikha, M.; Markland, F.S.; Riquelme, P.; Kuo, J. Resolution of isoforms of natural and recombinant fibrolase, the fibrinolytic enzyme from Agkistrodon contortrix contortrix snake venom, and comparison of their EDTA sensitivities (1994), J. Chromatogr., 662, 227-243.
Organisms: Agkistrodon contortrix contortrix
Protein: southern copperhead, isoforms of natural and recombinant enzyme
Metals and ions: Zinc (zinc metalloproteinase)
Inhibitors (-): EDTA (EDTA sensitivity of the isoforms of the natural and of the recombinant enzyme)
Source tissue: venom

Retzios, A.D.; Markland, F.S. Fibrinolytic enzymes from the venoms of Agkistrodon contortrix contortrix and Crotalus basiliscus basiliscus: cleavage site specificity towards the alpha-chain of fibrin (1994), Thromb. Res., 74, 355-367.
Organisms: Agkistrodon contortrix contortrix
Substrates and products: Fibrinogen Aalpha-chain + H2O -> ? (cleavage at Lys413-Leu414 (initial cleavage)); Fibrinogen Aalpha-chain + H2O -> ? (cleavage specificity is not dictated by the Lys-Leu bond per se, but by the surrounding sequence)
Source tissue: venom

Manning, M.C. Sequence analysis of fibrolase, a fibrinolytic metalloproteinase from Agkistrodon contortrix contortrix (1995), Toxicon, 33, 1189-1200.
Organisms: Agkistrodon contortrix contortrix
Metals and ions: Calcium (potential binding site for calcium); Zinc (zinc metalloproteinase); Zinc (identification of the zinc binding site)
Source tissue: venom

Trikha, M.; Schmitmeier, S.; Markland, F.S. Purification and characterization of fibrolase isoforms from venom of individual southern copperhead (Agkistrodon contortrix Contortrix) snakes (1994), Toxicon, 32, 1521-1531.
Organisms: Agkistrodon contortrix contortrix
Protein: 2 isoforms: fib1 and fib2
Source tissue: venom
Molecular weight: 22750 Da (Agkistrodon contortrix, isoform fib2, calculation from amino acid sequence); 22880 Da (Agkistrodon contortrix, isoform fib1, calculation from amino acid sequence)

Patton, L.M.; Pretzer, D.; Schulteis, B.S.; Saggart, B.S.; Tennant, K.D.; Ahmed, N.K. Activity assays for characterizing the thrombolytic protein fibrolase (1993), J. Biochem. Biophys. Methods, 27, 11-23.
Organisms: Agkistrodon contortrix contortrix
Substrates and products: azocasein + H2O -> ?; Insulin B-chain + H2O -> ? (oxidized)
Specific activity: assay methods
Source tissue: venom

Markland, F.S.; Morris, S.; Deschamps, J.R.; Ward, K.B. Resolution of isoforms of natural and recombinant fibrinolytic snake venom enzyme using high performance capillary electrophoresis (1993), J. Liq. Chromatogr., 16, 2189-2201.
Organisms: Agkistrodon contortrix contortrix
Protein: southern copperhead, isoforms of natural and recombinant enzyme (resolution by high performance capillary electrophoresis)
Source tissue: venom

Pretzer, D.; Schulteis, B.; Vander Velde, D.G.; Smith, C.D.; Mitchell, J.W.; Manning, M.C. Effect of zinc binding on the structure and stability of fibrolase, a fibrinolytic protein from snake venom (1992), Pharm. Res., 9, 870-877.
Organisms: Agkistrodon contortrix contortrix
Metals and ions: Zinc (zinc metalloproteinase); Zinc (effect of zinc binding on the structure and stability of fibrolase)
Source tissue: venom
Stability: Effect of zinc binding on the structure and stability of fibrolase

Pretzer, D.; Schulteis, B.S.; Smith, C.D.; Vander Velde, D.G.; Mitchell, J.W.; Manning, M.C. Stability of the thrombolytic protein fibrolase: effect of temperature and pH on activity and conformation (1991), Pharm. Res., 8, 1103-1112.
Organisms: Agkistrodon contortrix contortrix
Source tissue: venom
pH stability: effect of pH on conformation; 6.5-10 (stable)
Thermal stability: effect of temperature on conformation; 22 °C (stable for 10 days); 37 °C (about 50% loss of activity after 2 days, complete loss of activity after 10 days)
Storage: 22°C, stable for 10 days

Chen, H.M.; Guan, A.L.; Markland, F.S. Immunological properties of the fibrinolytic enzyme (fibrolase) from southern copperhead (Agkistrodon contortrix contortrix) venom and its purification by immunoaffinity chromatography (1991), Toxicon, 29, 683-694.
Organisms: Agkistrodon contortrix contortrix
Source tissue: venom
Subunits: x * 23000-24000, Agkistrodon contortrix, SDS-PAGE under reducing and nonreducing condition
Purification: immunoaffinity chromatography

Guan, A.L.; Markland, F.S. Isoelectric focusing in immobilized pH gradients of a snake venom fibrinolytic enzyme (1988), J. Biochem. Biophys. Methods, 16, 215-226.
Organisms: Agkistrodon contortrix contortrix
Source tissue: venom

Bolger, M.B.; Swenson, S.; Markland, F.S., Jr. Three-dimensional structure of fibrolase, the fibrinolytic enzyme from southern copperhead venom, modeled from the X-ray structure of adamalysin II and atrolysin C (2001), AAPS Pharmsci., 3, E16.
Organisms: Agkistrodon contortrix contortrix
Protein: P28891 (southern copperhead snake)
Natural substrates and products: Fibrin + H2O -> ?
Substrates and products: fibrolase identified in multiple isoforms
Metals and ions: Zn2+ (contains 1 mole of zinc per mole of protein)
Molecular weight: 23000 Da
pI: 6.8
Application: medicine (development of more effective therapeutic approaches for treating occlusive thrombotic diseases, potential clinical interest in fibrolase for pharmacologic dissolution of an established thrombus)

Swenson, S.; Toombs, C.F.; Pena, L.; Johansson, J.; Markland, F.S. alpha-Fibrinogenases (2004), Curr. Drug Targets Cardiovasc. Haematol. Disord., 4, 417-435.
Organisms: Agkistrodon contortrix
Protein: subspecies Agkistrodon contortrix contortrix
Substrates and products: Arg-Pro-Pro-Gly-Phe-Ser-Pro-Phe-Arg + H2O => Arg-Pro-Pro-Gly-Phe-Ser-Pro + Phe-Arg; azocasein + H2O -> ?; Fibrin + H2O -> ?; Fibrinogen + H2O -> ?; His-Thr-Glu-Ala-Leu-Val-Thr-Ser + H2O -> ?; His-Thr-Glu-Arg-Leu-Val-Thr-Ser + H2O -> ?; His-Thr-Glu-Asn-Leu-Val-Thr-Ser + H2O -> ?; His-Thr-Glu-Glu-Leu-Val-Thr-Ser + H2O -> ?; His-Thr-Glu-His-Leu-Val-Thr-Ser + H2O -> ?; His-Thr-Glu-Leu-Leu-Val-Thr-Ser + H2O -> ?; His-Thr-Glu-Lys-Ala-Val-Thr-Ser + H2O -> ?; His-Thr-Glu-Lys-Arg-Val-Thr-Ser + H2O -> ?; His-Thr-Glu-Lys-Asn-Val-Thr-Ser + H2O -> ?; His-Thr-Glu-Lys-Glu-Val-Thr-Ser + H2O -> ?; His-Thr-Glu-Lys-His-Val-Thr-Ser + H2O -> ?; His-Thr-Glu-Lys-Leu-Val-Thr-Ser + H2O -> ?; His-Thr-Glu-Lys-Phe-Val-Thr-Ser + H2O -> ?; His-Thr-Glu-Lys-Pro-Val-Thr-Ser + H2O -> ?; His-Thr-Glu-Lys-Ser-Val-Thr-Ser + H2O -> ?; His-Thr-Glu-Phe-Leu-Val-Thr-Ser + H2O -> ?; His-Thr-Glu-Pro-Leu-Val-Thr-Ser + H2O -> ?; His-Thr-Glu-Ser-Leu-Val-Thr-Ser + H2O -> ?; Leu-Val-Glu-Ala-Leu-Tyr-Leu-Val + H2O -> ?; low molecular weight kininogen + H2O -> kallidin + ?
Inhibitors (-): 1,10-phenanthroline (complete and rapid inhibition); alpha2-Macroglobulin; EDTA (complete and rapid inhibition); Tetraethylenepentamine (complete and rapid inhibition)
KM: 0.000000242 mM for low molecular weight kininogen; 0.00000113 mM for His-Thr-Glu-Phe-Leu-Val-Thr-Ser; 0.00000138 mM for Leu-Val-Glu-Ala-Leu-Tyr-Leu-Val; 0.00000164 mM for His-Thr-Glu-Glu-Leu-Val-Thr-Ser; 0.00000247 mM for His-Thr-Glu-Lys-Phe-Val-Thr-Ser; 0.00000338 mM for His-Thr-Glu-Arg-Leu-Val-Thr-Ser; 0.00000391 mM for His-Thr-Glu-Pro-Leu-Val-Thr-Ser; 0.00000415 mM for His-Thr-Glu-His-Leu-Val-Thr-Ser; 0.00000528 mM for His-Thr-Glu-Leu-Leu-Val-Thr-Ser; 0.00000579 mM for His-Thr-Glu-Lys-Leu-Val-Thr-Ser; 0.00000739 mM for His-Thr-Glu-Ala-Leu-Val-Thr-Ser; 0.00000832 mM for His-Thr-Glu-Ser-Leu-Val-Thr-Ser; 0.00000937 mM for His-Thr-Glu-Asn-Leu-Val-Thr-Ser; 0.0000654 mM for Arg-Pro-Pro-Gly-Phe-Ser-Pro-Phe-Arg; 0.000579 mM for His-Thr-Glu-Lys-Leu-Val-Thr-Ser
kcat: for Arg-Pro-Pro-Gly-Phe-Ser-Pro-Phe-Arg; 0.0086 s-1 for low molecular weight kininogen; 0.09 s-1 for Leu-Val-Glu-Ala-Leu-Tyr-Leu-Val; 0.16 s-1 for His-Thr-Glu-Leu-Leu-Val-Thr-Ser; 0.2 s-1 for His-Thr-Glu-Lys-Phe-Val-Thr-Ser; 0.45 s-1 for His-Thr-Glu-Phe-Leu-Val-Thr-Ser; 0.46 s-1 for His-Thr-Glu-Glu-Leu-Val-Thr-Ser; 1.59 s-1 for His-Thr-Glu-Pro-Leu-Val-Thr-Ser; 1.97 s-1 for His-Thr-Glu-Arg-Leu-Val-Thr-Ser; 2.23 s-1 for His-Thr-Glu-Lys-Leu-Val-Thr-Ser; 3.98 s-1 for His-Thr-Glu-Ser-Leu-Val-Thr-Ser; 5 s-1 for His-Thr-Glu-Ala-Leu-Val-Thr-Ser; 5.19 s-1 for His-Thr-Glu-His-Leu-Val-Thr-Ser; 6.03 s-1 for Arg-Pro-Pro-Gly-Phe-Ser-Pro-Phe-Arg; 65.7 s-1 for His-Thr-Glu-Asn-Leu-Val-Thr-Ser
Source tissue: venom
Post-translational modification: glycoprotein (adduction of polyethylene glycol to reduce the rate of clearance from the circulation, and coupling to an Arg-Gly-Asp (RGD) like peptide imparting inhibitory activity on platelet aggregation and thrombus formation while maintaining full fibrinolytic activity)
Molecular weight: 22890 Da (calculation from amino acid sequence); 60000 Da (polyethylene-glycosylated enzyme)
pH optimum: 7.4
pI: 6.8
Purification: high performance liquid chromatography, hydroxyapatite high performance liquid chromatography and cation exchange high performance liquid chromatography
Names used: fibrinolytic protease

Swenson, S.; Markland, F.S.; Toombs, C. Fibrolase (2004), Handbook of Proteolytic Enzymes (Barrett,A. J. ;Rawlings,N. D. ,Woessner), 1, 640-643.
Organisms: Agkistrodon contortrix
Protein: subspecies Agkistrodon contortrix contortrix, southern copperhead snake
Substrates and products: Abz-His-Thr-Glu-Lys-Leu-Val-Thr-Ser-2,4-dinitrophenyl + H2O -> Abz-His-Thr-Glu-Lys + Leu-Val-Thr-Ser-2,4-dinitrophenyl; alpha2-macroglobulin + H2O -> fragments of alpha2-macroglobulin; azocasein + H2O -> ?; Fibrin + H2O -> ?; fibrinogen alpha chain + H2O -> ?
Inhibitors (-): 1,10-phenanthroline (complete and rapid inhibition); alpha2-Macroglobulin; EDTA (complete and rapid inhibition); not inhibited by any serine protease inhibitor; Tetraethylenepentamine (complete and rapid inhibition)
Source tissue: venom
Molecular weight: 23000 Da (calculation from amino acid sequence); 25000 Da (SDS-PAGE)
pH optimum: 7.4
pI: 6.8
Purification: hydroxyapatite chromatography, cation exchange chromatography
Names used: fibrinolytic protease

Swenson, S.; Markland, F.S. Snake venom fibrin(ogen)olytic enzymes (2005), Toxicon, 45, 1021-1039.
Organisms: Agkistrodon contortrix, Bothrops neuwiedi, Gloydius halys
Protein: subspecies Agkistrodon contortrix contortrix [Agkistrodon contortrix]; Agkistrodon halys brevicaudus [Gloydius halys]
Substrates and products: Arg-Pro-Pro-Gly-Phe-Ser-Pro-Phe-Arg + H2O => Arg-Pro-Pro-Gly-Phe-Ser-Pro + Phe-Arg [Agkistrodon contortrix]; Fibrin + H2O -> ? [Gloydius halys, Bothrops neuwiedi, Agkistrodon contortrix]; Fibrinogen + H2O -> ? [Gloydius halys, Bothrops neuwiedi, Agkistrodon contortrix]; His-Thr-Glu-Ala-Leu-Val-Thr-Ser + H2O -> ? [Agkistrodon contortrix]; His-Thr-Glu-Arg-Leu-Val-Thr-Ser + H2O -> ? [Agkistrodon contortrix]; His-Thr-Glu-Asn-Leu-Val-Thr-Ser + H2O -> ? [Agkistrodon contortrix]; His-Thr-Glu-Glu-Leu-Val-Thr-Ser + H2O -> ? [Agkistrodon contortrix]; His-Thr-Glu-His-Leu-Val-Thr-Ser + H2O -> ? [Agkistrodon contortrix]; His-Thr-Glu-Leu-Leu-Val-Thr-Ser + H2O -> ? [Agkistrodon contortrix]; His-Thr-Glu-Lys-Ala-Val-Thr-Ser + H2O -> ? [Agkistrodon contortrix]; His-Thr-Glu-Lys-Arg-Val-Thr-Ser + H2O -> ? [Agkistrodon contortrix]; His-Thr-Glu-Lys-Asn-Val-Thr-Ser + H2O -> ? [Agkistrodon contortrix]; His-Thr-Glu-Lys-Glu-Val-Thr-Ser + H2O -> ? [Agkistrodon contortrix]; His-Thr-Glu-Lys-His-Val-Thr-Ser + H2O -> ? [Agkistrodon contortrix]; His-Thr-Glu-Lys-Leu-Val-Thr-Ser + H2O -> ? [Agkistrodon contortrix]; His-Thr-Glu-Lys-Phe-Val-Thr-Ser + H2O -> ? [Agkistrodon contortrix]; His-Thr-Glu-Lys-Pro-Val-Thr-Ser + H2O -> ? [Agkistrodon contortrix]; His-Thr-Glu-Lys-Ser-Val-Thr-Ser + H2O -> ? [Agkistrodon contortrix]; His-Thr-Glu-Phe-Leu-Val-Thr-Ser + H2O -> ? [Agkistrodon contortrix]; His-Thr-Glu-Pro-Leu-Val-Thr-Ser + H2O -> ? [Agkistrodon contortrix]; His-Thr-Glu-Ser-Leu-Val-Thr-Ser + H2O -> ? [Agkistrodon contortrix]; Leu-Val-Glu-Ala-Leu-Tyr-Leu-Val + H2O -> ? [Agkistrodon contortrix]; low molecular weight kininogen + H2O -> kallidin + ? [Agkistrodon contortrix]
Inhibitors (-): 1,10-phenanthroline (complete and rapid inhibition) [Agkistrodon contortrix]; 1,10-phenanthroline [Bothrops neuwiedi]; DTT [Agkistrodon contortrix]; EDTA [Agkistrodon contortrix, Bothrops neuwiedi, Gloydius halys]; o-phenanthroline [Gloydius halys]; Tetraethylenepentamine (complete and rapid inhibition) [Agkistrodon contortrix]
KM: 0.000000242 mM for low molecular weight kininogen [Agkistrodon contortrix]; 0.00000113 mM for His-Thr-Glu-Phe-Leu-Val-Thr-Ser [Agkistrodon contortrix]; 0.00000138 mM for Leu-Val-Glu-Ala-Leu-Tyr-Leu-Val [Agkistrodon contortrix]; 0.00000164 mM for His-Thr-Glu-Glu-Leu-Val-Thr-Ser [Agkistrodon contortrix]; 0.00000247 mM for His-Thr-Glu-Lys-Phe-Val-Thr-Ser [Agkistrodon contortrix]; 0.00000338 mM for His-Thr-Glu-Arg-Leu-Val-Thr-Ser [Agkistrodon contortrix]; 0.00000391 mM for His-Thr-Glu-Pro-Leu-Val-Thr-Ser [Agkistrodon contortrix]; 0.00000415 mM for His-Thr-Glu-His-Leu-Val-Thr-Ser [Agkistrodon contortrix]; 0.00000528 mM for His-Thr-Glu-Leu-Leu-Val-Thr-Ser [Agkistrodon contortrix]; 0.00000579 mM for His-Thr-Glu-Lys-Leu-Val-Thr-Ser [Agkistrodon contortrix]; 0.00000739 mM for His-Thr-Glu-Ala-Leu-Val-Thr-Ser [Agkistrodon contortrix]; 0.00000832 mM for His-Thr-Glu-Ser-Leu-Val-Thr-Ser [Agkistrodon contortrix]; 0.00000937 mM for His-Thr-Glu-Asn-Leu-Val-Thr-Ser [Agkistrodon contortrix]; 0.0000654 mM for Arg-Pro-Pro-Gly-Phe-Ser-Pro-Phe-Arg [Agkistrodon contortrix]; 0.000579 mM for His-Thr-Glu-Lys-Leu-Val-Thr-Ser [Agkistrodon contortrix]
kcat: for Arg-Pro-Pro-Gly-Phe-Ser-Pro-Phe-Arg [Agkistrodon contortrix]; 0.0086 s-1 for low molecular weight kininogen [Agkistrodon contortrix]; 0.09 s-1 for Leu-Val-Glu-Ala-Leu-Tyr-Leu-Val [Agkistrodon contortrix]; 0.16 s-1 for His-Thr-Glu-Leu-Leu-Val-Thr-Ser [Agkistrodon contortrix]; 0.2 s-1 for His-Thr-Glu-Lys-Phe-Val-Thr-Ser [Agkistrodon contortrix]; 0.45 s-1 for His-Thr-Glu-Phe-Leu-Val-Thr-Ser [Agkistrodon contortrix]; 0.46 s-1 for His-Thr-Glu-Glu-Leu-Val-Thr-Ser [Agkistrodon contortrix]; 1.59 s-1 for His-Thr-Glu-Pro-Leu-Val-Thr-Ser [Agkistrodon contortrix]; 1.97 s-1 for His-Thr-Glu-Arg-Leu-Val-Thr-Ser [Agkistrodon contortrix]; 2.23 s-1 for His-Thr-Glu-Lys-Leu-Val-Thr-Ser [Agkistrodon contortrix]; 3.98 s-1 for His-Thr-Glu-Ser-Leu-Val-Thr-Ser [Agkistrodon contortrix]; 5 s-1 for His-Thr-Glu-Ala-Leu-Val-Thr-Ser [Agkistrodon contortrix]; 5.19 s-1 for His-Thr-Glu-His-Leu-Val-Thr-Ser [Agkistrodon contortrix]; 6.03 s-1 for Arg-Pro-Pro-Gly-Phe-Ser-Pro-Phe-Arg [Agkistrodon contortrix]; 65.7 s-1 for His-Thr-Glu-Asn-Leu-Val-Thr-Ser [Agkistrodon contortrix]
Source tissue: venom [Gloydius halys, Bothrops neuwiedi, Agkistrodon contortrix]
Molecular weight: 22520 Da (calculated molecular weight) [Bothrops neuwiedi]; 22710 Da [Agkistrodon contortrix]; 22710 Da (calculated molecular weight) [Gloydius halys]; 23000 Da (MALDI-TOF mass spectrometry) [Agkistrodon contortrix]
pH range: 7.1-7.4 [Agkistrodon contortrix]; 7.4-8 [Bothrops neuwiedi]; 8.5-9.5 [Gloydius halys]
Temperature optimum: 37 °C [Bothrops neuwiedi, Agkistrodon contortrix]
pI: 4.8 [Gloydius halys]; 5.9 [Bothrops neuwiedi]; 6.8 [Agkistrodon contortrix]
Purification: hydrophobic interaction high performance liquid chromatography, hydroxyapatite high performance liquid chromatography and cation exchange high performance liquid chromatography [Agkistrodon contortrix]
Application: medicine (treatment of occlusive thrombi) [Agkistrodon contortrix]
Names used: brevilysin L6 [Gloydius halys]; neuwiedase [Bothrops neuwiedi]

Shi, J.; Zhang, S.T.; Zhang, X.J.; Xu, H.; Guo, A.G. Expression, purification, and activity identification of alfimeprase in Pichia pastoris (2007), Protein Expr. Purif., 54, 240-246.
Organisms: Agkistrodon contortrix contortrix
Protein: P28891 (gene alf)
Natural substrates and products: Fibrin + H2O -> ? (fibrinolytic activity)
Substrates and products: the enzyme is a nonhemorrhagic zinc metalloprotease
Localisation: extracellular
Source tissue: venom
Subunits: x * 23800, recombinant His-tagged alfimeprase, SDS-PAGE
Molecular weight: 23800 Da (x * 23800, recombinant His-tagged alfimeprase, SDS-PAGE)
pH optimum: 7.5 (assay at)
Temperature optimum: 37 °C (assay at)
Cloning: gene alf, high level expression of His-tagged alfimeprase in Pichia pastoris strains of GS115 and KM71 by methanol induction, secretion of the recombinant enzyme to the cell culture medium
Purification: secreted recombinant His-tagged alfimeprase from Pichia pastoris strains of GS115 and KM71 cell culture medium by immunoaffinity chromatography to 96% purity
Names used: ALF; Alfimeprase

Zhang, S.T.; Shi, J.; Zhao, J.; Qi, Y.F.; Guo, A.G. Expression of soluble and functional snake venom fibrinolytic enzyme fibrolase via the co-expression of DsbC in Escherichia coli (2006), Protein Pept. Lett., 13, 559-563.
Organisms: Agkistrodon contortrix contortrix
Protein: P28891 (southern copperhead snake)
Natural substrates and products: Fibrin + H2O -> ? (degradation of fibrin clots); fibrinogen + H2O -> fibrin + propeptide (bovine substrate)
Substrates and products: Fibrin + H2O -> ? (fibrinolytic activity); fibrinogen + H2O -> fibrin + propeptide (bovine substrate, fibrinogenolytic activity); the enzyme is a nonhemorrhagic zinc metalloprotease
Metals and ions: Zn2+ (a zinc metalloprotease)
Localisation: extracellular
Source tissue: venom
pH optimum: 7.5 (assay at)
Temperature optimum: 37 °C (assay at)
Cloning: co-expression of the active signal-less His-tagged enzyme with chaperone DsbC in Escherichia coli cytoplasm, over 90% of the recombinant enzyme is soluble due to DsbC, while the chaperones FkpA and Skp do not have an effect on fibrolase solubility
Purification: recombinant soluble His-tagged enzyme from Escherichia coli by nickel affinity and hydrophobic interaction chromatography to 95.6% purity
Names used: snake venom fibrinolytic enzyme

Swenson, S.; Markland, F.S. Fibrolase (2006), Toxin Rev., 25, 351-378.
Organisms: Agkistrodon contortrix contortrix
Protein: southern copperhead snake
Natural substrates and products: Fibrin + H2O -> ? (fibrinolytic activity); fibrinogen + H2O -> fibrin + propeptide (fibrinogenolytic activity); low-molecular weight kininogen + H2O -> kallidin + ? (initiates generation of bradykinin)
Substrates and products: 4-amino-benzene-His-Thr-Glu-Lys-leu-Val-Thr-Ser-dinitrophenol + H2O -> ?; azocasein + H2O -> ?; Fibrin + H2O -> ? (human substrate, fibrinolytic activity cleaving the Lys413-Leu414 bond); His-Thr-Glu-Ala-Leu-Val-Thr-Ser + H2O -> ?; His-Thr-Glu-Arg-Leu-Val-Thr-Ser + H2O -> ?; His-Thr-Glu-Asn-Leu-Val-Thr-Ser + H2O -> ?; His-Thr-Glu-Glu-Leu-Val-Thr-Ser + H2O -> ?; His-Thr-Glu-His-Leu-Val-Thr-Ser + H2O -> ?; His-Thr-Glu-Leu-Leu-Val-Thr-Ser + H2O -> ?; His-Thr-Glu-Lys-Leu-Val-Thr-Ser + H2O -> ? (cleaving sequence residues 410-417 from fibrinogen Aalpha-chain); His-Thr-Glu-Phe-Leu-Val-Thr-Ser + H2O -> ?; His-Thr-Glu-Pro-Leu-Val-Thr-Ser + H2O -> ?; His-Thr-Glu-Ser-Leu-Val-Thr-Ser + H2O -> ?; Insulin B-chain + H2O -> ? (fibrinogenolytic activity cleaving the Leu11-Val-Glu-Ala-Leu-Tyr-Leu-Val18 peptide); Leu-Val-Glu-Ala-Leu-Tyr-Leu-Val + H2O -> ? (cleaving sequence residues 11-18 from insulin B-chain); low-molecular weight kininogen + H2O -> kallidin + ?; the enzyme is a nonhemorrhagic zinc metalloprotease, peptide substrate specificity, preference for Xaa-Leu and Xaa-Phe overview
Metals and ions: Zn2+ (1 mol per mol of enzyme, fibrolase is a zinc metalloprotease with the zinc binding motif HEXXHXXGXXH)
Inhibitors (-): 1,10-phenanthroline (rapid and complete inhibition); alpha2-Macroglobulin (the 720 kDa tetrameric inhibitor causes rapid and irreversible inhibition by sterical hindrance, the PEG-bound enzyme is less sensitive); EDTA (rapid and complete inhibition); polyethylene glycol addition to the enzyme modifies the enzyme size and reduces its activity; tetraethylene pentamine (rapid and complete inhibition)
Ki: native and PEG-bound enzyme, rapid interaction kinetics with inhibitor alpha2-macroglobulin
Specific activity: 1200 µmol/min/mg (purified PEG-bound enzyme, substrate azocasein); 1260 µmol/min/mg (purified native enzyme, substrate azocasein); 10900 µmol/min/mg (purified PEG-bound enzyme, substrate human fibrin); 11300 µmol/min/mg (purified native enzyme, substrate human fibrin)
Localisation: extracellular
Source tissue: venom
Variants: construction of a heterobifunctional chimeric derivative of fibrolase through linking covalently with a RGD-like peptide via a surface residue distant from the active site, structure, overview, the chimera shows fibrolase and platelet-binding ability, the chimeric enzyme exhibits an IC50 of 105 nM in inhibition of platelet aggregation, overview
Subunits: x * 23000, native enzyme, x * 60000, PEG-bound enzyme; the protein is composed of 5 alpha-helical regions, 4 parallel and 1 antiparallel beta-sheet, stablized by 3 disulfide bonds
Molecular weight: 23000 Da (x * 23000, native enzyme, x * 60000, PEG-bound enzyme); 43330 Da (PEG-bound enzyme, gel filtration); 60000 Da (x * 23000, native enzyme, x * 60000, PEG-bound enzyme)
pH optimum: 7.4
pI: 6.8
Crystal structure: structure analysis
Purification: native enzyme by hydrophobic interaction and hydroxyapatite chromatography

Toombs, C.F.; Deitcher, S.R. Nonclinical and clinical characterization of a novel acting thrombolytic: alfimeprase (2006), Toxin Rev., 25, 379-392.
Organisms: Agkistrodon contortrix contortrix
Protein: southern copperhead snake
Natural substrates and products: Fibrin + H2O -> ? (fibrinolytic activity); fibrinogen + H2O -> fibrin + propeptide (fibrinogenolytic activity); thrombolysis in animals by snake venom alfimeprase, overview
Substrates and products: Fibrin + H2O -> ? (fibrinolytic activity cleaving the Lys413-Leu414 bond); fibrinogen + H2O -> fibrin + propeptide (human substrate, fibrinogenolytic activity); alfimeprase is the recombinant truncated form of fibrolase from snake venom lacking the two N-terminal amino acids Glu and Gln
Metals and ions: Ca2+ (activates); Zn2+ (the zinc binding region spans amino acids 139-159)
Inhibitors (-): alpha2-Macroglobulin (rapid, irreversible inhibition by physical entrapment)
Specific activity: blood clot lysis in vitro model, overview
Localisation: extracellular
Source tissue: venom
Subunits: alfimeprase is the recombinant truncated form of fibrolase from snake venom lacking the two N-terminal amino acids Glu and Gln, fibrolase N-terminus: SFPQR, alfimeprase N-terminus: EQRFPQR
Temperature optimum: 37 °C (assay at)
Cloning: expression of the wild-type fibrolase and a truncated enzyme form, alfimeprase
Application: pharmacology (alfimeprase is a potential therapeutic agents in thrombosis therapy, clinical indications and studies, overview)
Names used: Alfimeprase

No authors listed Alfimeprase (2008), Drugs R. D., 9, 185-190.
Organisms: Agkistrodon contortrix contortrix
Specific activity: thrombolytic activity
Cloning: production of alfimeprase by recombinant DNA technology
Application: drug development (summary of results (including adverse events and pharmacodynamics) regarding drug development of alfimeprase as a potential drug against thrombosis and vascular disorders)
Names used: 3-203-fibrolase[3-serine]; Alfimeprase

Verhamme, I.M.; Bock, P.E. Rapid-reaction kinetic characterization of the pathway of streptokinase-plasmin catalytic complex formation (2008), J. Biol. Chem., 283, 26137-26147.
Organisms: Homo sapiens
KM: analysis of kinetic and equilibrium binding parameters of streptokinase-plasmin catalytic complex formation and its regulation by effectors 6-AHA and benzamidine
Names used: plasmin

Lin, X.; Liang, X.; Tang, J.; Chen, J.; Qiu, P.; Yan, G. The effect of the fibrinolytic enzyme FIIa from Agkistrodon acutus venom on acute pulmonary thromboembolism (2011), Acta Pharmacol. Sin., 32, 239-244.
Organisms: Deinagkistrodon acutus
Natural substrates and products: Fibrin + H2O -> ? (the enzyme has the ability to directly degrade fibrin in vitro and effectively dissolve thrombi in vivo without activating plasminogen or influencing the activities of tissue plasminogen activator and plasminogen activator inhibitor-1)
Metals and ions: Zn2+ (essential for hydrolytic activity)
Source tissue: venom
Application: medicine (the enzyme effectively protects against acute pulmonary thromboembolism via degradation of thrombi with less activation of plasminogen)
Names used: FIIa

Fang, H.M.; Zhao, L.; Lu, P.; Chen, S.J.; Bao, Z.X.; Qin, Y.F.; Zhu, Z.Y.; Zhao, J.M.; Mai, J.; Zhang, S.T. Modular design, expression and characterization of novel bifunctional mutants of fibrolase with combined platelet aggregation-inhibition and fibrinolytic activity (2011), Protein J., 30, 247-252.
Organisms: Agkistrodon contortrix contortrix
Protein: P28891
Natural substrates and products: Fibrinogen + H2O -> ? (the enzyme has a direct proteolytic activity against the A alpha-chain of fibrinogen at positions Lys413 and Leu414); chimeric Arg-Gly-Asp-fibrolase efficiently inhibits platelet aggregation in a dose-dependent manner and a prolonged incubation time obviously increased the inhibitory effect, in contrast to fibrolase
Metals and ions: Zn2+ (contains one zinc ion in the active center)
Activators (+): the enzyme does not require plasminogen or any other bloodborne intermediate for activity
Source tissue: venom
Subunits: x * 23000, SDS-PAGE
Molecular weight: 23000 Da (x * 23000, SDS-PAGE)
Cloning: chimeric Arg-Gly-Asp-fibrolase is expressed in Escherichia coli BL21(DE3) cells
Purification: HiTrap Q-Sepharose column chromatography, gel filtration
Renaturation: using 50 mM Tris-HCl, 0.5 M L-arginine, 1 M NaCl, 0.5 mM ZnCl2, 1 mM oxidized glutathione, 2 mM reduced glutathione, and 2 M urea at pH 7.0. After the protein is added, the pH is adjusted to 7.5, and the protein is left to refold at 4°C for approximately 24 h

Markland, F.S.; Swenson, S. Fibrolase: trials and tribulations (2010), Toxins, 2, 793-808.
Organisms: Agkistrodon contortrix contortrix
Protein: southern copperhead snake
Natural substrates and products: bradykinin + H2O -> Arg-Pro-Pro-Gly-Phe-Ser-Pro + Phe-Arg; Fibrin + H2O -> ? (fibrinolase cleaves the alpha-chain more rapidly than the beta-chain of fibrin); Fibrinogen + H2O -> ? (fibrolase rapidly cleaves the A(alpha)-chain of fibrinogen and the B(beta)-chain at a slower rate, while it has no activity on the gamma-chain. The primary cleavage site at the alpha-chain ist he Lys-Leu bond at residues 413-414); low molecular weight kininogen + H2O -> kallidin + ? (product: i.e. Lys-Arg-Pro-Pro-Gly-Phe-Ser-Pro-Phe-Arg); fibrolase neither activates nor degrades plasminogen
Metals and ions: Zn2+ (a zinc metalloproteinase containing one mole of zinc)
Activators (+): the enzyme is a direct-acting thrombolytic agent and does not rely on plasminogen for clot dissolution
Inhibitors (-): alpha2-Macroglobulin; EDTA
Source tissue: venom
Subunits: x * 23000
Molecular weight: 23000 Da (x * 23000)
Cloning: expressed in Pichia pastoris
Purification: hydrophobic interaction HPLC, hydroxyapatite HPLC and cation exchange HPLC
Application: medicine (the use of the recombinant fibrolase alfimeprase results in rapid restoration of arterial patency in less than 4 h in most peripheral arterial occlusion patients)
Names used: Alfimeprase (commercial preparation. Alfimeprase is identical to fibrolase except for a two amino acid truncation at the amino-terminus and the insertion of a new amino-terminal amino acid in the truncated protein, these changes lead to a more stable enzyme for prolonged storage)

Bajaj, B.; Sharma, N.; Singh, S. Enhanced production of fibrinolytic protease from Bacillus cereus NS-2 using cotton seed cake as nitrogen source (2013), Biocatal. Agricult. Biotechnol., 2, 204-209.
Organisms: Bacillus cereus, Bacillus cereus NS-2
Natural substrates and products: Fibrin + H2O -> ? [Bacillus cereus, Bacillus cereus NS-2]
Substrates and products: Gelatin + H2O -> ? [Bacillus cereus, Bacillus cereus NS-2]
Metals and ions: Ca2+ (44.4% increase of activity at 10 mM) [Bacillus cereus]; Cu2+ (34.2% increase of activity at 10 mM) [Bacillus cereus]; Fe2+ (76.7% increase of activity at 10 mM) [Bacillus cereus]; Mg2+ (29% increase of activity at 10 mM) [Bacillus cereus]; Mn2+ (38% increase of activity at 10 mM) [Bacillus cereus]; Zn2+ (37.9% increase of activity at 10 mM) [Bacillus cereus]
Inhibitors (-): Co2+ (21.6% inhibition at 10 mM) [Bacillus cereus]; Hg2+ (63% inhibition at 10 mM) [Bacillus cereus]; K+ (30.9% inhibition at 10 mM) [Bacillus cereus]; Pb2+ (85.5% inhibition at 10 mM) [Bacillus cereus]; SDS (29% residual activity at 0.01% (w/v)) [Bacillus cereus]; Triton X-100 (87% residual activity at 0.01% (v/v)) [Bacillus cereus]; Tween 20 (80% residual activity at 0.01% (v/v)) [Bacillus cereus]
Expression: up-regulated (cotton cake as nitrogen source enhances fibrinolytic protease production substantially (71%) as compared to control) [Bacillus cereus]
pH optimum: 9 [Bacillus cereus]
Temperature optimum: 40 °C [Bacillus cereus]
pH stability: 4-12 (pre-incubation of fibrinolytic protease for 1 h at pH 4.0-12.0 causes substantial activity loss) [Bacillus cereus]
Thermal stability: 20-80 °C (fibrinolytic protease loses about 40-60% of its activity after 1 h incubation at 20-80°C) [Bacillus cereus]
Purification: ammonium sulfate precipitation, DEAE-Sepharose column chromatography [Bacillus cereus]
Names used: fibrinolytic protease [Bacillus cereus]